Kinetic measurements of one enzymatic reaction
Arabidopsis thaliana: UDP-glucose 6-dehydrogenase (EC 1.1.1.22).
  - forward direction; rate law Competitive inhibition; recombinant; pH 8.7, 22 °C; Ki(UDPxylose) 0.00022 M, concentration(UDPxylose) 0 to 0.00035 M, concentration(UDPglucose) 0 to 0.0015 M
Arabidopsis thaliana: UDP-glucose 6-dehydrogenase (EC 1.1.1.22), UGD4 (Q9FM01). Source: Genome-wide analysis of the UDP-glucose dehydrogenase gene family in Arabidopsis, a key enzyme for matrix polysaccharides in cell walls (PMID 18057039).
  - forward direction; rate law Michaelis-Menten; recombinant; pH 8.7, 22 °C; kcat 1.17 s^-1, Km(UDPglucose) 0.000171 ± 9e-06 M, concentration(UDPglucose) 1e-05 to 0.0015 M, concentration(NAD+) 0.0005 M
  - forward direction; rate law Michaelis-Menten; recombinant; pH 8.7, 22 °C; concentration(NAD+) 1e-05 to 0.0015 M, Km(NAD+) 4.4e-05 ± 7e-06 M, concentration(UDPglucose) 0.0015 M, kcat 1.17 s^-1
Arabidopsis thaliana: UDP-glucose 6-dehydrogenase (EC 1.1.1.22), UGD3 (Q9LF33). Source: Genome-wide analysis of the UDP-glucose dehydrogenase gene family in Arabidopsis, a key enzyme for matrix polysaccharides in cell walls (PMID 18057039).
  - forward direction; rate law Michaelis-Menten; recombinant; pH 8.7, 22 °C; kcat 2.52 s^-1, Km(UDPglucose) 0.000335 ± 1.6e-05 M, concentration(NAD+) 0.0005 M, concentration(UDPglucose) 1e-05 to 0.0015 M
  - forward direction; rate law Michaelis-Menten; recombinant; pH 8.7, 22 °C; Km(NAD+) 4.2e-05 ± 7e-06 M, concentration(UDPglucose) 0.0015 M, kcat 2.52 s^-1, concentration(NAD+) 1e-05 to 0.0015 M
  - forward direction; inhibited by UDPxylose; rate law Competitive inhibition; recombinant; pH 8.7, 22 °C; concentration(UDPxylose) 0 to 0.00035 M, concentration(UDPglucose) 0 to 0.0015 M, Ki(UDPxylose) 0.000156 M
Arabidopsis thaliana: UDP-glucose 6-dehydrogenase (EC 1.1.1.22), UGD2 (Q9LIA8). Source: Genome-wide analysis of the UDP-glucose dehydrogenase gene family in Arabidopsis, a key enzyme for matrix polysaccharides in cell walls (PMID 18057039).
  - forward direction; rate law Michaelis-Menten; recombinant; pH 8.7, 22 °C; concentration(NAD+) 0.0005 M, Km(UDPglucose) 0.000123 ± 9e-06 M, concentration(UDPglucose) 1e-05 to 0.0015 M, kcat 1.92 s^-1
  - forward direction; rate law Michaelis-Menten; recombinant; pH 8.7, 22 °C; kcat 1.92 s^-1, concentration(UDPglucose) 0.0015 M, concentration(NAD+) 1e-05 to 0.0015 M, Km(NAD+) 4.3e-05 ± 6e-06 M
  - forward direction; inhibited by UDPxylose; rate law Competitive inhibition; recombinant; pH 8.7, 22 °C; concentration(UDPglucose) 0 to 0.0015 M, concentration(UDPxylose) 0 to 0.00035 M, Ki(UDPxylose) 8.3e-05 M
Escherichia coli: UDP-glucose 6-dehydrogenase (EC 1.1.1.22), ugd (P76373). Source: An inhibitor of the human UDP-GlcNAc 4-epimerase identified from a uridine-based  library: a strategy to inhibit O-linked glycosylation (PMID 11841944).
  - forward direction; rate law Michaelis-Menten; pH 8.5; concentration(NAD+) 0.00125 M, Vmax 2e-06 katal l^-1, Km(UDPglucose) 2e-05 M
Homo sapiens: UDP-glucose 6-dehydrogenase (EC 1.1.1.22).
  - forward direction; rate law Michaelis-Menten; recombinant; pH 8.7, 25 °C; Vmax 2.617e-06 ± 6.667e-08 mol s^-1 g^-1, Km(UDPglucose) 1.7e-05 ± 1e-06 M, concentration(NAD+) 0.001 M, kcat/Km(UDPglucose) 6.2e+06 ± 2e+04 M^-1 s^-1, concentration(UDPglucose) 0 to 0.001 M, kcat 105 ± 3 s^-1
  - forward direction; rate law Michaelis-Menten; recombinant; pH 8.7, 25 °C; kcat/Km(NAD+) 7.9e+05 ± 1e+04 M^-1 s^-1, Km(NAD+) 0.000133 ± 2e-06 M, concentration(UDPglucose) 0.001 M, concentration(NAD+) 0 to 0.001 M, Vmax 2.617e-06 ± 6.667e-08 mol s^-1 g^-1, kcat 105 ± 3 s^-1
  - forward direction; rate law Michaelis-Menten; recombinant; pH 8.7, 25 °C; Km(NAD+) 0.000133 ± 4e-06 M, concentration(UDPglucose) 0.001 M, kcat 105 ± 4 s^-1, kcat/Km(NAD+) 7e+06 ± 1e+06 M^-1 s^-1, Vmax 2.617e-06 ± 8.333e-08 mol s^-1 g^-1, concentration(NAD+) 0 to 0.001 M
  - forward direction; rate law Michaelis-Menten; recombinant; pH 8.7, 25 °C; concentration(NAD+) 0.001 M, kcat 105 ± 4 s^-1, Km(UDPglucose) 1.7e-05 ± 3e-06 M, concentration(UDPglucose) 0 to 0.001 M, kcat/Km(UDPglucose) 6.2e+06 ± 1.3e+06 M^-1 s^-1
  - forward direction; rate law Michaelis-Menten; recombinant; pH 7.4, 22 °C; concentration(UDPglucose) 0.01 M, Km(NAD+) 0.00042 ± 2.7e-05 M, concentration(NAD+) 0 to 0.006 M, Vmax 1.533e-05 ± 3e-07 mol s^-1 g^-1
  - forward direction; rate law Michaelis-Menten; recombinant; pH 7.4, 22 °C; concentration(UDPglucose) 0 to 0.001 M, Vmax 1.317e-05 ± 2.5e-07 mol s^-1 g^-1, Km(UDPglucose) 9.2e-06 ± 7e-07 M, concentration(NAD+) 0.006 M
Homo sapiens: UDP-glucose 6-dehydrogenase (EC 1.1.1.22), UGDH (O60701). Source: Characterization of human UDP-glucose dehydrogenase. CYS-276 is required for the second of two successive oxidations (PMID 15044486).
  - forward direction; tissue prostate cancer cell; rate law Michaelis-Menten; recombinant; pH 7.4, 22 °C; Vmax 2.133e-06 ± 2.667e-08 mol s^-1 g^-1, Km(NAD+) 0.000355 ± 1.24e-05 M, concentration(UDPglucose) 0.002 M, concentration(NAD+) 0 to 0.002 M
  - forward direction; tissue prostate cancer cell; rate law Michaelis-Menten; recombinant; pH 7.4, 22 °C; Km(UDPglucose) 1.12e-05 ± 2.8e-07 M, Vmax 1.967e-06 ± 1.667e-08 mol s^-1 g^-1, concentration(UDPglucose) 0 to 0.0002 M, concentration(NAD+) 0.002 M
  - forward direction; tissue prostate cancer cell
Lilium longiflorum: UDP-glucose 6-dehydrogenase (EC 1.1.1.22). Source: Properties of uridine diphosphoglucose dehydrogenase from pollen of Lilium longiflorum (PMID 4342114).
  - forward direction; tissue pollen; rate law Michaelis-Menten; pH 8.7, 30 °C; Km(NAD+) 0.00044 M, concentration(UDPglucose) 0.002 M, concentration(NAD+) 0 to 0.002 M, Vmax 5.6e-07 M s^-1
  - forward direction; tissue pollen; inhibited by UDPgalacturonate; rate law Competitive inhibition; pH 8.7, 30 °C; concentration(UDPglucose) 0 to 0.002 M, Vmax 6.183e-07 to 6.517e-07 M s^-1, Km(UDPglucose) 0.00052 to 0.0021 M, concentration(UDPgalacturonate) 0.0002 to 0.002 M, concentration(NAD+) 0.004 M, Ki(UDPgalacturonate) 0.00046 M
  - forward direction; tissue pollen; inhibited by UDPgalacturonate; rate law Noncompetitive inhibition; pH 8.7, 30 °C; Vmax 3.333e-07 to 4.583e-07 M s^-1, concentration(UDPgalacturonate) 0.0002 to 0.002 M, concentration(NAD+) 0 to 0.002 M, Ki(UDPgalacturonate) 0.0044 M, concentration(UDPglucose) 0.002 M
  - forward direction; tissue pollen; rate law Competitive product inhibition; pH 8.7, 30 °C; concentration(NAD+) 0.004 M, concentration(UDPglucose) 0 to 0.002 M, Ki(UDPglucuronate) 0.0004 M
  - forward direction; tissue pollen; inhibited by UDPxylose; rate law Feed-back inhibition; pH 8.7, 30 °C; Hill coefficient(UDPglucose) 1.2 to 1.8, IC50(UDPxylose) 8.5e-06 to 5e-05 M, concentration(UDPxylose) 0 to 5e-05 M, Vmax 6.167e-07 M s^-1, concentration(NAD+) 0.004 M, concentration(UDPglucose) 0 to 0.002 M, S_half(UDPglucose) 0.00032 to 0.00098 M
  - forward direction; tissue pollen; rate law Michaelis-Menten; pH 8.7, 30 °C; Vmax 6.633e-07 M s^-1, concentration(NAD+) 0.004 M, Km(UDPglucose) 0.00028 M, concentration(UDPglucose) 0 to 0.002 M
  - forward direction; tissue pollen; rate law Noncompetitive product inhibition; pH 8.7, 30 °C; Ki(UDPglucuronate) 0.0032 M, concentration(NAD+) 0 to 0.004 M, concentration(UDPglucose) 0.002 M
  - forward direction; tissue pollen; inhibited by UDPxylose; rate law Competitive inhibition; pH 8.7, 30 °C; Ki(UDPxylose) 1.6e-05 M, Km(NAD+) 0.0026 M, concentration(NAD+) 0 to 0.004 M, concentration(UDPglucose) 0.002 M
Phaseolus vulgaris: UDP-glucose 6-dehydrogenase (EC 1.1.1.22). Source: Inducible UDP-glucose dehydrogenase from French bean (Phaseolus vulgaris L.) locates to vascular tissue and has alcohol dehydrogenase activity (PMID 8546701).
  - forward direction; tissue cell suspension culture; pH 8.5; Km(NAD+) 2e-05 ± 3e-06 M, Km(UDPglucose) 0.0055 ± 0.0014 M, concentration(NAD+) 0.002 M, concentration(UDPglucose) 0.005 M
Streptococcus pyogenes: UDP-glucose 6-dehydrogenase (EC 1.1.1.22), hasB (P0C0F4). Source: Active site residues and mechanism of UDP-glucose dehydrogenase (PMID 14686915).
  - forward direction; rate law Ping Pong Bi-Uni Uni-Bi; pH 8.7, 30 °C; Km(UDPglucose) 2e-05 ± 4e-06 M, concentration(NAD+) 0.0012 M, concentration(UDPglucose) 0.0005 M, Km(NAD+) 6.5e-05 ± 6e-06 M, kcat 1.8 ± 0.1 s^-1
  - forward direction
Streptococcus pyogenes: UDP-glucose 6-dehydrogenase (EC 1.1.1.22), hasB (P0C0F4). Source: Properties and kinetic analysis of UDP-glucose dehydrogenase from group A streptococci. Irreversible inhibition by UDP-chloroacetol (PMID 9013585).
  - forward direction; inhibited by UDPxylose; rate law Competitive inhibition; recombinant; pH 8.7, 30 °C; concentration(UDPglucose) 0 to 0.0001 M, concentration(UDPxylose) 0 to 1e-05 M, concentration(NAD+) 0.0005 M, Ki(UDPxylose) 2.7e-06 M, Km(UDPglucose) 2e-05 M, kcat 1.7 s^-1
  - forward direction; rate law Competitive product inhibition; recombinant; pH 8.7, 30 °C; Ki(UDPglucuronate) 0.0002 M, kcat 1.7 s^-1, concentration(UDPglucose) 0 to 0.0001 M, concentration(UDPglucuronate) 0 to 0.00035 M, concentration(NAD+) 0.0005 M, Km(UDPglucose) 2e-05 M
  - forward direction; rate law Ping Pong Bi-Uni Uni-Bi; recombinant; pH 8.7, 30 °C; specific enz. activity 2.5e-05 katal g^-1, Km(NAD+) 6e-05 M, Km(UDPglucose) 2e-05 M, concentration(NAD+) 0 to 0.0005 M, Ki(UDPglucuronate) 0.0002 M, concentration(UDPglucose) 0 to 8e-05 M, concentration(UDPglucuronate) 0 to 0.00035 M, kcat 1.7 s^-1
  - forward direction; rate law Michaelis-Menten; recombinant; pH 8.7, 30 °C; Km(NAD+) 6e-05 M, concentration(NAD+) 0 to 0.0005 M, concentration(UDPglucose) 0.0001 M, kcat 1.7 s^-1
  - forward direction; rate law Michaelis-Menten; recombinant; pH 8.7, 30 °C; concentration(UDPglucose) 0 to 0.0001 M, concentration(NAD+) 0.0005 M, kcat 1.7 s^-1, Km(UDPglucose) 2e-05 M
Zea mays: UDP-glucose 6-dehydrogenase (EC 1.1.1.22). Source: Novel characteristics of UDP-glucose dehydrogenase activities in maize: non-involvement of alcohol dehydrogenases in cell wall polysaccharide biosynthesis (PMID 16453102).
  - forward direction; tissue cell suspension culture; rate law Michaelis-Menten; pH 8, 20 °C; Km(NAD+) 7e-05 M, concentration(UDPglucose) 0.001 M
  - forward direction; tissue cell suspension culture; rate law Michaelis-Menten; pH 8, 20 °C; Km(NAD+) 0.00015 M, concentration(UDPglucose) 0.025 M
  - forward direction; tissue leaf; rate law Michaelis-Menten; pH 8, 20 °C; Vmax 3.1e-09 katal g^-1, concentration(NAD+) 0.002 M, concentration(UDPglucose) 3.2e-05 to 0.032 M, Km(UDPglucose) 0.00101 M
  - forward direction; tissue leaf; rate law Michaelis-Menten; pH 8, 25 °C; concentration(UDPglucose) 3.2e-05 to 0.032 M, Vmax 1.3e-09 katal g^-1, Km(UDPglucose) 0.00052 M, concentration(NAD+) 0.0025 M
  - forward direction; tissue leaf; rate law Michaelis-Menten; pH 8, 20 °C; Km(UDPglucose) 0.00094 M, concentration(NAD+) 0.002 M, concentration(UDPglucose) 3.2e-05 to 0.032 M, Vmax 1.5e-09 katal g^-1
  - forward direction; tissue cell suspension culture; rate law Michaelis-Menten; pH 8, 25 °C; concentration(UDPglucose) 3.2e-05 to 0.032 M, Vmax 2.2e-10 katal g^-1, concentration(NAD+) 0.0025 M, Km(UDPglucose) 0.0028 M
  - forward direction; tissue cell suspension culture; rate law Michaelis-Menten; pH 8, 25 °C; concentration(NAD+) 0.0025 M, Vmax 2.2e-10 katal g^-1, concentration(UDPglucose) 3.2e-05 to 0.032 M, Km(UDPglucose) 2.7e-05 M

Reaction: 2 NAD+ + H2O + UDPglucose <-> 2 NADH + H+ + UDPglucuronate (SABIO-RK)